alpha-D-Glucose 6-phosphate (cpd19006) in ModelSEED biochemistry

formula C6H11O9P, charge -2, mass 260.0; SMILES O=P([O-])([O-])OC[C@H]1O[C@H](O)[C@H](O)[C@@H](O)[C@@H]1O; InChIKey NBSCHQHZLSJFNQ-DVKNGEFBSA-L

Synonyms: 6-O-phosphonato-alpha-D-glucopyranose; alpha-D-glucopyranose 6-phosphate; alpha-D-glucose 6-phosphate dianion; alpha-D-glucose-6-P; alpha-glucose 6-phosphate; alpha-glucose-6-phosphate

KEGG C00668; MetaCyc ALPHA-GLC-6-P; ChEBI 58225

Formed in:
- ITP + alpha-D-Glucose <=> H+ + IDP + alpha-D-Glucose 6-phosphate (rxn15058, EC 2.7.1.1)
- NADP + D-glucitol 6-phosphate <=> NADPH + H+ + alpha-D-Glucose 6-phosphate (rxn15070, EC 1.1.1.200)
- H2O + Trehalose 6-phosphate <=> alpha-D-Glucose + alpha-D-Glucose 6-phosphate (rxn15073, EC 3.2.1.122)
- H2O + maltose-6-phosphate <=> alpha-D-Glucose + alpha-D-Glucose 6-phosphate (rxn15075, EC 3.2.1.122)
- Glycerol-3-phosphate + alpha-D-Glucose <=> Glycerol + alpha-D-Glucose 6-phosphate (rxn15079, EC 2.7.1.142)
- dATP + alpha-D-Glucose <=> H+ + dADP + alpha-D-Glucose 6-phosphate (rxn15148, EC 2.7.1.1)
- ATP + alpha-D-Glucose <=> ADP + H+ + alpha-D-Glucose 6-phosphate (rxn15249, EC 2.7.1.1, 2.7.1.2)
- alpha-D-Glucose => alpha-D-Glucose 6-phosphate (rxn15314, EC 2.7.1.63)
- Protein N-pros-phosphohistidine + alpha-D-Glucose <=> Protein histidine + alpha-D-Glucose 6-phosphate (rxn15363, EC 2.7.1.69)
- Phosphate + Trehalose 6-phosphate <=> beta-D-Glucose 1-phosphate + alpha-D-Glucose 6-phosphate (rxn15550, EC 2.4.1.216)
- H2O + 6-Phosphosucrose => alpha-D-Glucose 6-phosphate + beta-D-Fructose (rxn15584, EC 3.2.1.26)
- H2O + Fructoselysine 6-phosphate <=> L-Lysine + alpha-D-Glucose 6-phosphate (rxn15721, EC 3.5.-.-)
- H2O + Fructoselysine 6-phosphate <=> D-Lysine + alpha-D-Glucose 6-phosphate (rxn15722, EC 3.5.-.-)
- Acyl phosphate + alpha-D-Glucose <=> Carboxylic acid + alpha-D-Glucose 6-phosphate (rxn15729, EC 2.7.1.61)
- ADP + alpha-D-Glucose <=> AMP + H+ + alpha-D-Glucose 6-phosphate (rxn15953, EC 2.7.1.147)
- Glucose-1-phosphate <=> alpha-D-Glucose 6-phosphate (rxn20583, EC 5.4.2.2)
- alpha-D-Glucose 6-phosphate [inside] <=> alpha-D-Glucose 6-phosphate [outside] (rxn31166)
- Phosphate [outside] + alpha-D-Glucose 6-phosphate [inside] <=> Phosphate [inside] + alpha-D-Glucose 6-phosphate [outside] (rxn32224)
- D-Glucose + Protein N-pros-phosphohistidine <=> Protein histidine + alpha-D-Glucose 6-phosphate (rxn39360)
- H2O + Sucrose 6-phosphate <=> alpha-D-Glucose 6-phosphate + beta-D-Fructose (rxn39433)
- D-glucose-1,6-biphosphate + L-seryl-[protein] <=> alpha-D-Glucose 6-phosphate + O-phospho-L-seryl-[protein] (rxn56590)
Consumed in:
- NADP + alpha-D-Glucose 6-phosphate <=> NADPH + H+ + 6-phospho-D-glucono-1-5-lactone (rxn15072, EC 1.1.1.49)
- H2O + alpha-D-Glucose 6-phosphate => Phosphate + alpha-D-Glucose (rxn15250, EC 3.1.3.9)
- GDP-glucose + alpha-D-Glucose 6-phosphate <=> GDP + H+ + Trehalose 6-phosphate (rxn15310, EC 2.4.1.36)
- UDP-glucose + alpha-D-Glucose 6-phosphate <=> UDP + H+ + Trehalose 6-phosphate (rxn15362, EC 2.4.1.15)
- alpha-D-Glucose 6-phosphate <=> beta-D-Fructose 6-phosphate (rxn15364, EC 5.3.1.9)
- alpha-D-Glucose 6-phosphate => Inositol 3-phosphate (rxn15668, EC 5.5.1.4)
- alpha-D-Glucose 6-phosphate => Phosphate + 2-Deoxyinosose (rxn15771, EC 4.2.3.-)
- Coenzyme F420 + alpha-D-Glucose 6-phosphate <=> Reduced coenzyme F420 + 6-phospho-D-glucono-1-5-lactone (rxn16393, EC 1.1.98.2)
- ADPglucose + alpha-D-Glucose 6-phosphate <=> ADP + H+ + Trehalose 6-phosphate (rxn24327, EC 2.4.1.-)
- alpha-D-Glucose 6-phosphate + UDP-GLUCOSE <=> UDP + H+ + Trehalose 6-phosphate (rxn27383, EC 2.4.1.15)
- alpha-D-Glucose 6-phosphate <=> beta-D-Glucose 6-phosphate (rxn31240, EC 5.1.3.15)
- alpha-D-Glucose 6-phosphate <=> D-fructose-6-phosphate (rxn33602, EC 5.3.1.9)